Signed pathway graph from Reactome. Organism: Homo sapiens.

- ATP activates or gives rise to (+) Inward Rectifying Potassium Channel (closed); PPi; cAMP
- GTP activates or gives rise to (+) Rap1-GTP; GLP-1: GLP-1R: Heterotrimeric G(s): GTP Complex; GDP
- G-protein alpha (s):GTP is a complex of Heterotrimeric G-alpha(s): GTP:G-beta: G-gamma Complex
- G-protein beta gamma Complex (candidates) is a complex of Heterotrimeric G-alpha(s): GTP:G-beta: G-gamma Complex
- Rap1-GDP activates or gives rise to (+) Rap1-GTP; GDP
- Activated Adenylate Cyclase VIII is a complex of G-protein alpha (s):GTP, ADCY8
- Activated Adenylate Cyclase VIII activates or gives rise to (+) cAMP
- cAMP:PKA:AKAP79:IQGAP1 Complex is a complex of PKA:AKAP79:IQGAP1 Complex, cAMP
- PKA catalytic subunit is released or formed from PKA:AKAP79:IQGAP1 Complex, cAMP
- PKA catalytic subunit activates or gives rise to (+) Inward Rectifying Potassium Channel (closed)
- Epac1:cAMP Complex is a complex of cAMP, Epac1
- Epac1:cAMP Complex activates or gives rise to (+) GDP
- Epac2:cAMP Complex is a complex of Epac2, cAMP
- Epac2:cAMP Complex activates or gives rise to (+) GDP
- GLP-1: GLP-1R: Heterotrimeric G(s): GDP Complex is a complex of GLP-1R: Heterotrimeric G(s): GDP Complex, GCG
- GLP-1: GLP-1R: Heterotrimeric G(s): GDP Complex activates or gives rise to (+) GLP-1: GLP-1R: Heterotrimeric G(s): GTP Complex; GDP
- Inward Rectifying Potassium Channel (open) activates or gives rise to (+) Inward Rectifying Potassium Channel (closed)
- UniProt:Q9Z2P2 Abcc8 activates or gives rise to (+) Inward Rectifying Potassium Channel (closed)
- INS is released or formed from G-protein alpha i/o:GTP Complex, Core SNARE Complex, INS, SNAP-25, Syntaxin-1A-Unc18-1 Complex, Insulin-Zinc-Calcium Complex, SYT5, Ca2+, UniProt:P63027 VAMP2
- Insulin-Zinc-Calcium Complex is a complex of INS, SNAP-25, Syntaxin-1A-Unc18-1 Complex, Insulin-Zinc-Calcium Complex, SYT5, Ca2+, UniProt:P63027 VAMP2
- Unc18-1 is released or formed from INS, SNAP-25, Syntaxin-1A-Unc18-1 Complex, Insulin-Zinc-Calcium Complex, SYT5, Ca2+, UniProt:P63027 VAMP2
- SNARE complex is a complex of INS, SNAP-25, Syntaxin-1A-Unc18-1 Complex, Insulin-Zinc-Calcium Complex, SYT5, Ca2+, UniProt:P63027 VAMP2

Genes (10): ADCY8, GCG, INS, IQGAP1, RAPGEF3, RAPGEF4, SNAP25, STXBP1, SYT5, VAMP2

Pathway: Regulation of Insulin Secretion by Glucagon-like Peptide-1